Ortholog: sarcosine dehydrogenase
KEGG ortholog K00314
Symbol: SARDH
EC: 1.5.8.3

## Reactions catalysed
* Sarcosine + Tetrahydrofolate + Electron-transferring flavoprotein <=> Glycine + 5,10-Methylenetetrahydrofolate + Reduced electron-transferring flavoprotein (R00611)

## Pathways
* Glycine, serine and threonine metabolism (map00260)
* One carbon pool by folate (map00670)
* Metabolic pathways (map01100)

## Modules
* Betaine metabolism, animals, betaine => glycine (M00974)

## Diseases
* Sarcosinemia (H02657)

## Functional classification
* Enzymes > 1. Oxidoreductases > 1.5  Acting on the CH-NH group of donors > 1.5.8  With a flavin or flavoprotein as acceptor > 1.5.8.3  sarcosine dehydrogenase

## Genes in model organisms
* Homo sapiens (human): SARDH
* Mus musculus (house mouse): Sardh
* Drosophila melanogaster (fruit fly): Sardh
* Rattus norvegicus (rat): Sardh
* Danio rerio (zebrafish): sardh

## Cross-references
* COG: COG0404 COG0665
* GO: 0008480

## References
* Eschenbrenner M and Jorns MS. Cloning and mapping of the cDNA for human sarcosine dehydrogenase, a flavoenzyme defective in patients with sarcosinemia. Genomics 59:300-8 (1999) doi:10.1006/geno.1999.5886
